methionine salvage pathway
GO-CAM causal activity model. Organism: Saccharomyces cerevisiae S288C.

Activities:
1. S-methyl-5-thioadenosine phosphorylase activity, enabled by MEU1 [automatically integrated combinatorial: GO_REF:0000123]
   5'-S-methyl-5'-thioadenosine + hydrogenphosphate => adenine + S-methyl-5-thio-alpha-D-ribose 1-phosphate(2-) [GO_REF:0000123]
   occurs in: cytosol [GO_REF:0000123]
   part of: L-methionine salvage [GO_REF:0000123]
2. S-methyl-5-thioribose-1-phosphate isomerase activity, enabled by MRI1 [automatically integrated combinatorial: GO_REF:0000123]
   S-methyl-5-thio-alpha-D-ribose 1-phosphate(2-) => S-methyl-5-thio-D-ribulose 1-phosphate(2-) [GO_REF:0000123]
   occurs in: cytosol [GO_REF:0000123]
   part of: L-methionine salvage [GO_REF:0000123]
3. methylthioribulose 1-phosphate dehydratase activity, enabled by MDE1 [automatically integrated combinatorial: GO_REF:0000123]
   S-methyl-5-thio-D-ribulose 1-phosphate(2-) => water + 5-(methylsulfanyl)-2,3-dioxopentyl phosphate(2-) [GO_REF:0000123]
   occurs in: cytosol [GO_REF:0000123]
   part of: L-methionine salvage [GO_REF:0000123]
4. acireductone synthase activity, enabled by UTR4 [automatically integrated combinatorial: GO_REF:0000123]
   water + 5-(methylsulfanyl)-2,3-dioxopentyl phosphate(2-) => hydron + hydrogenphosphate + 1-hydroxy-5-(methylthio)-3-oxopent-1-en-2-olate [GO_REF:0000123]
   occurs in: cytosol [GO_REF:0000123]
   part of: L-methionine salvage [GO_REF:0000123]
5. acireductone dioxygenase [iron(II)-requiring] activity, enabled by ADI1 [automatically integrated combinatorial: GO_REF:0000123]
   dioxygen + 1-hydroxy-5-(methylthio)-3-oxopent-1-en-2-olate => hydron + formate + 4-methylthio-2-oxobutanoate [GO_REF:0000123]
   occurs in: cytosol [GO_REF:0000123]
   part of: L-methionine salvage [GO_REF:0000123]
6. L-isoleucine:2-oxoglutarate transaminase activity, enabled by ARO9 [automatically integrated combinatorial: GO_REF:0000123]
   4-methylthio-2-oxobutanoate + proteinogenic amino acid => 2-oxo monocarboxylic acid + L-methionine zwitterion [GO_REF:0000123]
   occurs in: cytosol [GO_REF:0000123]
   part of: L-methionine salvage [GO_REF:0000123]
7. L-isoleucine:2-oxoglutarate transaminase activity, enabled by ARO8 [automatically integrated combinatorial: GO_REF:0000123]
   4-methylthio-2-oxobutanoate + proteinogenic amino acid => 2-oxo monocarboxylic acid + L-methionine zwitterion [GO_REF:0000123]
   occurs in: cytosol [GO_REF:0000123]
   part of: L-methionine salvage [GO_REF:0000123]
8. L-isoleucine:2-oxoglutarate transaminase activity, enabled by BAT2 [automatically integrated combinatorial: GO_REF:0000123]
   4-methylthio-2-oxobutanoate + proteinogenic amino acid => L-methionine zwitterion + 2-oxo monocarboxylic acid [GO_REF:0000123]
   occurs in: cytosol [GO_REF:0000123]
   part of: L-methionine salvage [GO_REF:0000123]
9. L-isoleucine:2-oxoglutarate transaminase activity, enabled by BAT1 [automatically integrated combinatorial: GO_REF:0000123]
   4-methylthio-2-oxobutanoate + proteinogenic amino acid => 2-oxo monocarboxylic acid + L-methionine zwitterion [GO_REF:0000123]
   occurs in: cytosol [GO_REF:0000123]
   part of: L-methionine salvage [GO_REF:0000123]

Gene products: ADI1, ARO8, ARO9, BAT1, BAT2, MDE1, MEU1, MRI1, UTR4